Caption: Altered striatal signaling pathways in HD. Afferent corticostriatal and nigro-striatal projections modulate striatal signaling, which is impaired in Huntington’s Disease (HD). Neurotrophic factor BDNF release from cortical afferences is decreased in cortico-striatal synapses as a consequence of Exp-HTT-mediated down-regulation of bdnf transcription and axonal transport in cortical neurons. A shift from synaptic to extrasynaptic NMDAR-dependent signaling participates to striatal neurons to death. In a physiological condition, calcium influx through synaptic NMDAR promotes activation of the MAPkinase/ERK signaling pathway along with its nuclear target, the MSK-1 protein, which phosphorylates the transcription factor CREB. MSK-1 activation promotes chromatin remodeling, which is crucial for CREB-mediated pgc-1α transcription, a key gene involved in mitochondria biogenesis. Synaptic NMDARs also promote formation of non-toxic Exp-HTT inclusion via TRIC. In HD, localization and activity of extrasynaptic NMDAR are enhanced by Exp-HTT, which promotes neuronal cell injury and death. The toxic effect of extrasynaptic NMDAR is partly due to (i) the upregulation of Rhes expression that disaggregates the non-toxic Exp-HTT inclusions (ii) to an impairment of mitochondrial functions and (iii) to a decrease of the ERK/MSK-1/CREB signaling module to the pgc-1α promoter. Dopamine release from nigro-striatal inputs promotes oxidative stress via the production of reactive oxygen species (ROS), which potentiates activation of the pro-apoptotic JNK pathway induced by Exp-HTT. In addition, Dopamine potentiates Exp-HTT-mediated striatal neurons death through activation of the Rho/ROCK signaling pathway downstream D2R.
Paper: Huntington’s Disease and Striatal Signaling. Emmanuel Roze, et al. Front Neuroanat. 2011;5:55. PMC3188786, Figure 1
Pathway figure: Altered striatal signaling pathways in HD
